Organisms with evidence: Bradyrhizobium elkanii
Source: MetaCyc
The source copy stores no step order; order and directions below are inferred from shared metabolites.

Reaction steps:
1. serinol + O-acetyl-L-homoserine => dihydrorhizobitoxine + acetate + H+ (EC 2.5.1.M12)
   enzyme: dihydrorhizobitoxine synthase [Bradyrhizobium elkanii], encoded by rtxA (Q93HS5)
2. dihydrorhizobitoxine + oxygen + 2 reduced ferredoxin [iron-sulfur] cluster + 2 H+ => rhizobitoxine + 2 H2O + 2 oxidized ferredoxin [iron-sulfur] cluster (EC 1.14.19.61)
   enzyme: dihydrorhizobitoxine desaturase [Bradyrhizobium elkanii], encoded by rtxC (BEL01nite_69950)

Genes (2): rtxA, rtxC

This is the pathway rhizobitoxine biosynthesis

Identifier: PWY-7906
Pathway class: Toxin Biosynthesis
Expected taxonomic range: Bacteria
